Pathway: coenzyme A biosynthesis
Organism: Acholeplasma laidlawii (strain PG-8A)

Class: Cofactor biosynthesis

Sub-pathway: CoA from (R)-pantothenate
Step 1 of 5: Type III pantothenate kinase, gene coaX (ACL_0850), UniProt A9NGI4, EC 2.7.1.33
  (R)-pantothenate + ATP = (R)-4'-phosphopantothenate + ADP + H(+) [RHEA:16373]
  Cofactors: NH4(+), K(+)
  Location: Cytoplasm
  Function: Catalyzes the phosphorylation of pantothenate (Pan), the first step in CoA biosynthesis.
  Evidence for the pathway: by sequence model
